Trehalose Biosynthesis

A scenario is the conversion of a defined substrate into a defined product. Each reaction list is pooled over the scenarios named above it and their alternative paths, so a single conversion may use only some of its reactions.

Scenarios: Maltose to Trehalose; UDP glucose and Glucose6P to Trehalose
  Maltose <=> TRHL (EC 5.4.99.16)
  Phosphate + TRHL <=> D-Glucose + beta-D-Glucose 1-phosphate (EC 2.4.1.64)
  UDP-glucose + alpha-D-Glucose 6-phosphate <=> UDP + H+ + Trehalose 6-phosphate (EC 2.4.1.15)
  H2O + Trehalose 6-phosphate <=> Phosphate + TRHL (EC 3.1.3.12)